A compound

Properties:
- Formula: C13H10O6
- Exact mass: 262.0477
- Mol weight: 262.21

Reactions:
- 2,3-Dihydroxy-2'-carboxybiphenyl + Oxygen <=> this compound (R07801, EC 1.13.-.-)
- this compound + H2O <=> Phthalate + 2-Hydroxy-2,4-pentadienoate (R07802, EC 3.7.1.-)

Pathways:
- Polycyclic aromatic hydrocarbon degradation (map00624)
- Metabolic pathways (map01100)
- Microbial metabolism in diverse environments (map01120)

This compound is 2-Hydroxy-6-oxo-6-(2-carboxyphenyl)-hexa-2,4-dienoate.
KEGG compound C16264

Cross-references:
- PubChem: 47205572
- ChEBI: 80407
- J-GLOBAL: J2.799.285D
